# (Gal)2 (GalNAc)1 (GlcNAc)1 (Neu5Ac)1 (S)1
KEGG glycan G05529

Properties
- Mass: 1120
- Composition: (Gal)2 (GalNAc)1 (GlcNAc)1 (Neu5Ac)1 (S)1

Cross-references
- CCSD
- GlyTouCan: G83843GL
- JCGGDB: JCGG-STR011734
